RHEA:56432: 1-hexadecanoyl-2-octadecanoyl-sn-glycero-3-phosphocholine + H2O = octadecanoate + 1-hexadecanoyl-sn-glycero-3-phosphocholine + H(+)

Participants:
- 1-hexadecanoyl-2-octadecanoyl-sn-glycero-3-phosphocholine: CHEBI:73000; formula C42H84NO8P, charge 0; SMILES CCCCCCCCCCCCCCCCCC(=O)O[C@H](COC(=O)CCCCCCCCCCCCCCC)COP(=O)([O-])OCC[N+](C)(C)C
- H2O [water]: CHEBI:15377; formula H2O, charge 0; SMILES O
- octadecanoate: CHEBI:25629; formula C18H35O2, charge -1; SMILES CCCCCCCCCCCCCCCCCC(=O)[O-]
- 1-hexadecanoyl-sn-glycero-3-phosphocholine: CHEBI:72998; formula C24H50NO7P, charge 0; SMILES CCCCCCCCCCCCCCCC(=O)OC[C@@H](O)COP(=O)([O-])OCC[N+](C)(C)C
- H(+) [hydron]: CHEBI:15378; formula H, charge 1; SMILES [H+]
Reaction SMILES (left to right): [H][C@@](COC(=O)CCCCCCCCCCCCCCC)(COP(=O)([O-])OCC[N+](C)(C)C)OC(=O)CCCCCCCCCCCCCCCCC.[H]O[H]>>CCCCCCCCCCCCCCCCCC(=O)[O-].CCCCCCCCCCCCCCCC(=O)OC[C@@H](O)COP(=O)([O-])OCC[N+](C)(C)C.[H+]
Status: approved, chemically balanced.

Enzymes curated in Swiss-Prot (4 proteins, 4 organisms):
- Homo sapiens (Human): PLAAT3, Phospholipase A and acyltransferase 3 (P53816; physiological direction left-to-right; experimental; PMID:22923616)
- Mus musculus (Mouse): Plaat3, Phospholipase A and acyltransferase 3 (Q8R3U1; physiological direction left-to-right; by similarity)
- Pongo abelii (Sumatran orangutan) (Pongo pygmaeus abelii): PLAAT3, Phospholipase A and acyltransferase 3 (Q5R611; physiological direction left-to-right; by similarity)
- Rattus norvegicus (Rat): Plaat3, Phospholipase A and acyltransferase 3 (P53817; physiological direction left-to-right; by similarity)

Literature: PMID:22923616
